mir (ZFIN:ZDB-GENE-070117-2208)
GO-CAM causal activity model. Organism: Danio rerio.

Annotated activities:
- ZDB-GENE-070117-2208 acts causally upstream of or within developmental pigmentation [mutant phenotype: PMID 9007256]